WHR1 (serine/threonine kinase 19)
Signalling relations curated in SPIKE. Organism: Homo sapiens.

Interacts with: SF3B4 (Y2H) [PMID 14667819, 17145710]; PRAME (Y2H) [PMID 14667819, 17145710]; POLE (Y2H) [PMID 14667819, 17145710]; POLR2G (Y2H) [PMID 14667819, 17145710]; SLC29A1 (Y2H) [PMID 14667819, 17145710]; SP3 (Y2H) [PMID 14667819, 17145710]